polyporic acid monooxygenase
Rhea reaction RHEA:72887

Enzyme classification: EC 1.14.14.196, polyporic acid monooxygenase
Equation: polyporic acid + reduced [NADPH--hemoprotein reductase] + O2 = ascocorynin + oxidized [NADPH--hemoprotein reductase] + H2O + H(+)
Left side:
- polyporic acid [polyporic acid anion(1−)]: CHEBI:192516; formula C18H11O4, charge -1; SMILES O=C1C(O)=C(c2ccccc2)C(=O)C([O-])=C1c1ccccc1
- reduced [NADPH--hemoprotein reductase]: GENERIC:11964; reactive part FMNH2 (CHEBI:57618)
- O2 [dioxygen]: CHEBI:15379; formula O2, charge 0; SMILES O=O
Right side:
- ascocorynin [ascocorynin anion(1−)]: CHEBI:192517; formula C18H11O5, charge -1; SMILES O=C1C(O)=C(c2ccc(O)cc2)C(=O)C([O-])=C1c1ccccc1
- oxidized [NADPH--hemoprotein reductase]: GENERIC:11965; reactive part FMN (CHEBI:58210)
- H2O [water]: CHEBI:15377; formula H2O, charge 0; SMILES O
- H(+) [hydron]: CHEBI:15378; formula H, charge 1; SMILES [H+]
Reaction SMILES (left to right): O=C1C(O)=C(C2=CC=CC=C2)C(=O)C([O-])=C1C1=CC=CC=C1.CC1=C(C)C=C2C(=C1)NC1=C(NC(=O)NC1=O)N2C[C@H](O)[C@H](O)[C@H](O)COP(=O)([O-])[O-].O=O>>O=C1C(O)=C(C2=CC=C(O)C=C2)C(=O)C([O-])=C1C1=CC=CC=C1.CC1=C(C)C=C2C(=C1)/N=C1/C(=O)[N-]C(=O)N=C1N2C[C@H](O)[C@H](O)[C@H](O)COP(=O)([O-])[O-].[H]O[H].[H+]
Status: approved, chemically balanced.
Cross-references: MetaCyc RXN-25265; KEGG R13613

Enzymes curated in Swiss-Prot (1 proteins, 1 organisms):
- Ascocoryne sarcoides (Purple jellydisc fungus) (Bulgaria sarcoides): Cytochrome P450 monooxygenase MO6277 (P9WES3; physiological direction left-to-right; experimental; PMID:35477441)

Literature: PMID:35477441
